MIR203B (Homo sapiens): relations recorded in Comparative Toxicogenomics Database

MIR203B is affected by sodium arsenite [PMID 34032870].